Nogales2020 - Genome-scale metabolic network of Pseudomonas putida (iJN1462) (BioModels BIOMD0000001093): Reactions with no subsystem (part 2 of 7)
Organism: Pseudomonas putida
1055 reactions and 483 genes.

143. Poly  3 hydroxyalkanoate  polymerase
   Pre existent Polyhydroxyalkanoate granule + (R)-3-hydroxytetradecanoyl-coa => C140 Medium chain length Polylydroxyalkanoate + CoA  (cytosol)
   Genes: phaA [PP_5003]

144. Poly 3 hydroxyalkanoate depolymerase  C140
   C140 Medium chain length Polylydroxyalkanoate + H2O => Pre existent Polyhydroxyalkanoate granule + 3 Hydroxytetradecanoic acid + H+  (cytosol)
   Genes: phaB [PP_5004]

145. Poly  3 hydroxyalkanoate  polymerase
   Pre existent Polyhydroxyalkanoate granule + (R)-3-hydroxy-cis-myristol-7-eoyl-CoA => C141 Medium chain length Polyhydroxyalkanoate + CoA  (cytosol)
   Genes: phaA [PP_5003]

146. Poly 3 hydroxyalkanoate depolymerase  C141
   C141 Medium chain length Polyhydroxyalkanoate + H2O => Pre existent Polyhydroxyalkanoate granule + 3 hydroxy cis myristol 7 en + H+  (cytosol)
   Genes: phaB [PP_5004]

147. Poly  3 hydroxyalkanoate  polymerase
   Pre existent Polyhydroxyalkanoate granule + 3 hydroxy 5Z tetradecenyl CoA => C141 Medium chain length Polyhydroxyalkanoate cis 5 + CoA  (cytosol)
   Genes: phaA [PP_5003]

148. Poly 3 hydroxyalkanoate depolymerase  C141
   C141 Medium chain length Polyhydroxyalkanoate cis 5 + H2O => Pre existent Polyhydroxyalkanoate granule + 3 hydroxy 5Z tetradecenic acid + H+  (cytosol)
   Genes: phaB [PP_5004]

149. Poly  3 hydroxyalkanoate  polymerase
   Pre existent Polyhydroxyalkanoate granule + 3 hydroxy 5Z 8Z tetradecedienyl CoA => C142 Medium chain length Polyhydroxyalkanoate + CoA  (cytosol)
   Genes: phaA [PP_5003]

150. Poly 3 hydroxyalkanoate depolymerase  C142
   C142 Medium chain length Polyhydroxyalkanoate + H2O => Pre existent Polyhydroxyalkanoate granule + 3 hydroxy 5Z 8Z tetradecedienic acid + H+  (cytosol)
   Genes: phaB [PP_5004]

151. Poly  3 hydroxyalkanoate  polymerase
   Pre existent Polyhydroxyalkanoate granule + (R)-Hydroxyhexanoyl-CoA => C60 Medium chain length aliphatic Polyhydroxyalkanoate + CoA  (cytosol)
   Genes: phaA [PP_5003] or phaC-II [PP_5005]

152. Poly 3 hydroxyalkanoate depolymerase  C60
   C60 Medium chain length aliphatic Polyhydroxyalkanoate + H2O => Pre existent Polyhydroxyalkanoate granule + 3 hydroxyhexanoic acid + H+  (cytosol)
   Genes: phaB [PP_5004]

153. Poly  3 hydroxyalkanoate  polymerase  R 3 Hydroxybutanoyl CoA
   (R)-3-Hydroxybutyryl-CoA + Pre existent Polyhydroxyalkanoate granule => C40 Medium chain length aliphatic Polyhydroxyalcanoate + CoA  (cytosol)
   Genes: phaA [PP_5003] or phaC-II [PP_5005]

154. Poly 3 hydroxyalkanoate depolymerase  C40
   C40 Medium chain length aliphatic Polyhydroxyalcanoate + H2O => Pre existent Polyhydroxyalkanoate granule + (R)-3-Hydroxybutanoate + H+  (cytosol)
   Genes: phaB [PP_5004]

155. Poly  3 hydroxyalkanoate  polymerase  R 3 Hydroxypentanoyl CoA
   Pre existent Polyhydroxyalkanoate granule + 3 Hydroxpypentoyl CoA => C50 Medium chain length aliphatic Polyhydroxyalkanoate + CoA  (cytosol)
   Genes: phaC-II [PP_5005] or phaA [PP_5003]

156. Poly 3 hydroxyalkanoate depolymerase  C50
   C50 Medium chain length aliphatic Polyhydroxyalkanoate + H2O => Pre existent Polyhydroxyalkanoate granule + 3 Hydroxypentanoic acid + H+  (cytosol)
   Genes: phaB [PP_5004]

157. Poly  3 hydroxyalkanoate  polymerase  R 3 Hydroxyheptanoyl CoA
   Pre existent Polyhydroxyalkanoate granule + 3 Hydroxyheptanoyl CoA => C70 Medium chain length aliphatic Polyhydroxyalkanoate + CoA  (cytosol)
   Genes: phaC-II [PP_5005] or phaA [PP_5003]

158. Poly 3 hydroxyalkanoate depolymerase  C70
   C70 Medium chain length aliphatic Polyhydroxyalkanoate + H2O => Pre existent Polyhydroxyalkanoate granule + 3 hydroxyheptanoic acid + H+  (cytosol)
   Genes: phaB [PP_5004]

159. Poly  3 hydroxyalkanoate  polymerase  R 3 Hydroxynonanoyl CoA
   Pre existent Polyhydroxyalkanoate granule + 3 Hydroxynonanoyl CoA => C90 Medium chain length aliphatic Polyhydroxyalkanoate + CoA  (cytosol)
   Genes: phaC-II [PP_5005] or phaA [PP_5003]

160. Poly 3 hydroxyalkanoate depolymerase  C90
   C90 Medium chain length aliphatic Polyhydroxyalkanoate + H2O => Pre existent Polyhydroxyalkanoate granule + 3 hydroxynonanoic acid + H+  (cytosol)
   Genes: phaB [PP_5004]

161. Poly  3 hydroxyalkanoate  polymerase  R 3 Hydroxyphenyldecanoyl CoA
   Pre existent Polyhydroxyalkanoate granule + 3 Hydroxyphenyldecanoyl CoA => C100 Medium chain length phenyl Polyhydroxyalkanoate + CoA  (cytosol)
   Genes: phaA [PP_5003]

162. Poly 3 hydroxyalkanoate depolymerase  Phenyl C100
   C100 Medium chain length phenyl Polyhydroxyalkanoate + H2O => Pre existent Polyhydroxyalkanoate granule + 3 Hydroxy 10 phenyldecanoic acid + H+  (cytosol)
   Genes: phaB [PP_5004]

163. Poly  3 hydroxyalkanoate  polymerase  R 3 Hydroxyphenylbutyryl CoA
   Pre existent Polyhydroxyalkanoate granule + 3 Hydroxyphenylbutanoyl CoA => C40 Medium chain length phenyl Polyhydroxyalkanoate + CoA  (cytosol)
   Genes: phaA [PP_5003]

164. Poly 3 hydroxyalkanoate depolymerase  Phenyl C40
   C40 Medium chain length phenyl Polyhydroxyalkanoate + H2O => Pre existent Polyhydroxyalkanoate granule + 3 Hydroxyphenylbutanoic acid + H+  (cytosol)
   Genes: phaB [PP_5004]

165. Poly  3 hydroxyalkanoate  polymerase  R 3 Hydroxyphenylpentanoyl CoA
   Pre existent Polyhydroxyalkanoate granule + 3 Hydroxyphenylpentanoyl CoA => C50 Medium chaing length phenyl Polyhydroxyalkanoate + CoA  (cytosol)
   Genes: phaC-II [PP_5005] or phaA [PP_5003]

166. Poly 3 hydroxyalkanoate depolymerase  Phenyl C50
   C50 Medium chaing length phenyl Polyhydroxyalkanoate + H2O => Pre existent Polyhydroxyalkanoate granule + 3 Hydroxy 5 phenylpentanoic acic + H+  (cytosol)
   Genes: phaB [PP_5004]

167. Poly  3 hydroxyalkanoate  polymerase  R 3 Hydroxyphenylhexanoyl CoA
   Pre existent Polyhydroxyalkanoate granule + 3 Hydroxyphenylhexanoyl CoA => C60 Medium chaing length phenyl Polyhydroxyalkanoate + CoA  (cytosol)
   Genes: phaA [PP_5003]

168. Poly 3 hydroxyalkanoate depolymerase  Phenyl C60
   C60 Medium chaing length phenyl Polyhydroxyalkanoate + H2O => Pre existent Polyhydroxyalkanoate granule + 3 Hydroxy 6 phenylhexanoic acid + H+  (cytosol)
   Genes: phaB [PP_5004]

169. Poly  3 hydroxyalkanoate  polymerase  R 3 Hydroxyphenylheptanoyl CoA
   Pre existent Polyhydroxyalkanoate granule + 3 Hydroxyphenylheptanoyl CoA => C70 Medium chain length phenyl Polyhydroxyalkanoate + CoA  (cytosol)
   Genes: phaA [PP_5003]

170. Poly 3 hydroxyalkanoate depolymerase  Phenyl C70
   C70 Medium chain length phenyl Polyhydroxyalkanoate + H2O => Pre existent Polyhydroxyalkanoate granule + 3 Hydroxy 7 phenylheptanoic acid + H+  (cytosol)
   Genes: phaB [PP_5004]

171. Poly  3 hydroxyalkanoate  polymerase  R 3 Hydroxyphenyloctanoyl CoA
   Pre existent Polyhydroxyalkanoate granule + 3 Hydroxyphenyloctanoyl CoA => C80 Medium chain length phenyl Polyhydroxyalkanoate + CoA  (cytosol)
   Genes: phaA [PP_5003]

172. Poly 3 hydroxyalkanoate depolymerase  Phenyl C80
   C80 Medium chain length phenyl Polyhydroxyalkanoate + H2O => Pre existent Polyhydroxyalkanoate granule + 3 Hydroxy 8 phenyloctanoic acid + H+  (cytosol)
   Genes: phaB [PP_5004]

173. Poly  3 hydroxyalkanoate  polymerase  R 3 Hydroxyphenylnonanoyl CoA
   Pre existent Polyhydroxyalkanoate granule + 3 Hydroxyphenylnonanoyl CoA => C90 Medium chain length phenyl Polyhydroxyalkanoate + CoA  (cytosol)
   Genes: phaA [PP_5003]

174. Poly 3 hydroxyalkanoate depolymerase  Phenyl C90
   C90 Medium chain length phenyl Polyhydroxyalkanoate + H2O => Pre existent Polyhydroxyalkanoate granule + 3 Hydroxy 9 phenylnonanoic acid + H+  (cytosol)
   Genes: phaB [PP_5004]

175. Poly  3 hydroxyalkanoate  polymerase  R 3 Hydroxyacetylthiobutanoyl CoA
   Pre existent Polyhydroxyalkanoate granule + 3 Hydroxy 4 acetylthiobutanyl CoA => C40 Medium chain length acetylthio Polyhydroxyalkanoate + CoA  (cytosol)
   Genes: phaA [PP_5003] or phaC-II [PP_5005]

176. Poly 3 hydroxyalkanoate depolymerase  Acetylthio C40
   C40 Medium chain length acetylthio Polyhydroxyalkanoate + H2O => Pre existent Polyhydroxyalkanoate granule + 3 Hydroxy 4 acetylthiobutanoic acid + H+  (cytosol)
   Genes: phaB [PP_5004]

177. Poly  3 hydroxyalkanoate  polymerase  R 3 Hydroxyacetylthiohexanoyl CoA
   Pre existent Polyhydroxyalkanoate granule + 3 Hydroxy 6 acetylthiohexanoyl CoA => C60 Medium chain length acetylthio Polyhydroxyalkanoate + CoA  (cytosol)
   Genes: phaA [PP_5003] or phaC-II [PP_5005]

178. Poly 3 hydroxyalkanoate depolymerase  Acetylthio C60
   C60 Medium chain length acetylthio Polyhydroxyalkanoate + H2O => Pre existent Polyhydroxyalkanoate granule + 3 Hydroxy 6acetylthiohexanoic acid + H+  (cytosol)
   Genes: phaB [PP_5004]

179. R 3 Hydroxyacid Acyl CoA Synthetase  Acetylthio C60
   3 Hydroxy 6acetylthiohexanoic acid + ATP + CoA => 3 Hydroxy 6 acetylthiohexanoyl CoA + AMP + Diphosphate  (cytosol)
   Genes: fadD-I [PP_4549] or fadD-II [PP_4550]

180. 3 hydroxyacyl Coa dehydratase   3R  3 hydroxy 6 acetylthiohexanoyl CoA
   3 Hydroxy 6 acetylthiohexanoyl CoA <=> 6 acetylthiohex 2 enoyl CoA + H2O  (cytosol)
   Genes: PP_4817 or PP_4552

181. 3 hydroxyacyl CoA dehydratase  3 hydroxy 6 acetylthiohexanoyl CoA
   6 acetylthiohex 2 enoyl CoA + H2O <=> 3 Hydroxy 6 acetylthiohexanoyl CoA  (cytosol)
   Genes: PP_2217 or fadB [PP_2136]

182. 3 hydroxyacyl CoA dehydrogenase  3 oxo 6acetylthiohexanoyl CoA
   3 Hydroxy 6 acetylthiohexanoyl CoA + NAD+ => 3 Oxo 6 acetylthiohexanoyl CoA + H+ + NADH  (cytosol)
   Genes: fadB [PP_2136] or fadBA [PP_2214]

183. Acetyl CoA C acyltransferase  3 oxo 6 acetylthiohexanoyl CoA
   3 Oxo 6 acetylthiohexanoyl CoA + CoA => 4 Acetylthiobutanoyl CoA + Acetyl-CoA  (cytosol)
   Genes: PP_2215 or pcaF-II [PP_2137]

184. Acyl CoA dehydrogenase  4 acetylthiobutanoyl CoA
   4 Acetylthiobutanoyl CoA + FAD <=> 4 acetylthiobut 2 enoyl CoA + FADH2  (cytosol)
   Genes: fadE [PP_1893]

185. 3 hydroxyacyl CoA dehydratase  3 hydroxy 4 acetylthiobutanoyl CoA
   4 acetylthiobut 2 enoyl CoA + H2O <=> 3 Hydroxy 4 acetylthiobutanyl CoA  (cytosol)
   Genes: fadB [PP_2136] or PP_2217

186. 3 Hydroxy 4 Acetylthiobutanoyl CoA Hydrolase
   3 Hydroxy 4 acetylthiobutanyl CoA + H2O => 3 Hydroxy 4 acetylthiobutanoic acid + CoA + H+  (cytosol)
   Genes: tesB [PP_4762]

187. 3 hydroxyacyl Coa dehydratase   3R  3 hydroxy 4 acetylthiobutanoyl CoA
   3 Hydroxy 4 acetylthiobutanyl CoA <=> 4 acetylthiobut 2 enoyl CoA + H2O  (cytosol)
   Genes: PP_4817

188. R  Hydroxyacyl CoANADP oxidoreductase
   3 Oxo 6 acetylthiohexanoyl CoA + H+ + NADPH <=> 3 Hydroxy 6 acetylthiohexanoyl CoA + NADP+  (cytosol)
   Genes: fabG [PP_1914]

189. R hydroxy acetylthio acyl CoA thioesterase  Acetylthio C60
   3 Hydroxy 6 acetylthiohexanoyl CoA + H2O => 3 Hydroxy 6acetylthiohexanoic acid + CoA + H+  (cytosol)
   Genes: tesB [PP_4762]

190. Acyl CoA dehydrogenase  6 acetylthiohexanoyl CoA
   6 Acetylthiohexanoyl CoA + FAD <=> 6 acetylthiohex 2 enoyl CoA + FADH2  (cytosol)
   Genes: fadE [PP_1893]

191. R 3 Hydroxyacid Acyl CoA Synthetase  Acetylthio C40
   3 Hydroxy 4 acetylthiobutanoic acid + ATP + CoA => 3 Hydroxy 4 acetylthiobutanyl CoA + AMP + Diphosphate  (cytosol)
   Genes: fadD-I [PP_4549] or fadD-II [PP_4550]

192. R hydroxy acetylthio acyl CoA thioesterase  Acetylthio C40
   3 Hydroxy 4 acetylthiobutanyl CoA + H2O => 3 Hydroxy 4 acetylthiobutanoic acid + CoA + H+  (cytosol)
   Genes: tesB [PP_4762]

193. R 3 Hydroxyacid Acyl CoA Synthetase  Phenyl C90
   3 Hydroxy 9 phenylnonanoic acid + ATP + CoA => 3 Hydroxyphenylnonanoyl CoA + AMP + Diphosphate  (cytosol)
   Genes: fadD-I [PP_4549] or fadD-II [PP_4550]

194. 3 hydroxyacyl Coa dehydratase   3R  3 hydroxyphenylnonanoyl CoA
   3 Hydroxyphenylnonanoyl CoA <=> H2O + Phenyl nona 2 enoyl CoA  (cytosol)
   Genes: PP_4817 or PP_4552

195. Acyl CoA dehydrogenase  Phenylnonanoyl CoA
   FAD + Phenyl nonanoyl CoA Phe C90CoA <=> FADH2 + Phenyl nona 2 enoyl CoA  (cytosol)
   Genes: fadE [PP_1893] or PP_0368

196. 3 hydroxyacyl CoA dehydratase  3 hydroxyphenylnonanoyl CoA
   H2O + Phenyl nona 2 enoyl CoA <=> 3 Hydroxyphenylnonanoyl CoA  (cytosol)
   Genes: PP_2217 or fadB [PP_2136]

197. 3 hydroxyacyl CoA dehydrogenase  3 oxophenynonanoyl CoA
   3 Hydroxyphenylnonanoyl CoA + NAD+ => 3 Oxophenylnonanoyl CoA + H+ + NADH  (cytosol)
   Genes: fadB [PP_2136]

198. Acetyl CoA C acyltransferase  3 oxophenylnonanoyl CoA
   3 Oxophenylnonanoyl CoA + CoA => Acetyl-CoA + Phenyl Heptanoyl CoA Phe C70CoA  (cytosol)
   Genes: pcaF-II [PP_2137]

199. Acyl CoA dehydrogenase  Phenylheptanoyl CoA
   FAD + Phenyl Heptanoyl CoA Phe C70CoA <=> FADH2 + Phenyl hepta 2 enoyl CoA  (cytosol)
   Genes: fadE [PP_1893] or PP_0368

200. 3 hydroxyacyl Coa dehydratase   3R  3 hydroxyphenylheptanoyl CoA
   3 Hydroxyphenylheptanoyl CoA <=> H2O + Phenyl hepta 2 enoyl CoA  (cytosol)
   Genes: PP_4817 or PP_4552

201. 3 hydroxyacyl CoA dehydratase  3 hydroxyphenylheptanoyl CoA
   H2O + Phenyl hepta 2 enoyl CoA <=> 3 Hydroxyphenylheptanoyl CoA  (cytosol)
   Genes: fadB [PP_2136] or PP_2217

202. 3 hydroxyacyl CoA dehydrogenase  3 oxophenyheptanoyl CoA
   3 Hydroxyphenylheptanoyl CoA + NAD+ => 3 Oxophenylheptanoyl CoA + H+ + NADH  (cytosol)
   Genes: fadB [PP_2136]

203. Acetyl CoA C acyltransferase  3 oxophenylheptanoyl CoA
   3 Oxophenylheptanoyl CoA + CoA => Acetyl-CoA + Phenyl Pentanoyl CoA Phe C50CoA  (cytosol)
   Genes: pcaF-II [PP_2137]

204. Acyl CoA dehydrogenase  Phenylpentanoyl CoA
   FAD + Phenyl Pentanoyl CoA Phe C50CoA <=> FADH2 + Phenyl pent 2 enoyl CoA  (cytosol)
   Genes: fadE [PP_1893] or PP_0368

205. 3 hydroxyacyl CoA dehydratase  3 hydroxyphenylpentanoyl CoA
   H2O + Phenyl pent 2 enoyl CoA <=> 3 Hydroxyphenylpentanoyl CoA  (cytosol)
   Genes: fadB [PP_2136] or PP_2217

206. 3 hydroxyacyl CoA dehydrogenase  3 oxophenypentanoyl CoA
   3 Hydroxyphenylpentanoyl CoA + NAD+ => 3 Oxophenylpentanoyl CoA + H+ + NADH  (cytosol)
   Genes: fadB [PP_2136]

207. Acetyl CoA C acyltransferase  3 oxophenylpentaoyl CoA
   3 Oxophenylpentanoyl CoA + CoA => Acetyl-CoA + 3 Phenyl propionyl CoA Phe C30 CoA  (cytosol)
   Genes: pcaF-II [PP_2137]

208. Acyl CoA dehydrogenase  Phenylpropionyl CoA
   FAD + 3 Phenyl propionyl CoA Phe C30 CoA <=> Cinnamoyl CoA + FADH2  (cytosol)
   Genes: fadE [PP_1893] or PP_0368

209. Cinnamoyl CoA Hydrolase
   Cinnamoyl CoA + H2O => Trans-Cinnamate + CoA + H+  (cytosol)

210. R  Hydroxyacyl CoANADP oxidoreductase
   3 Oxophenylpentanoyl CoA + H+ + NADPH <=> 3 Hydroxyphenylpentanoyl CoA + NADP+  (cytosol)
   Genes: fabG [PP_1914]

211. 3 hydroxyacyl Coa dehydratase   3R  3 hydroxyphenylpentanoyl CoA
   3 Hydroxyphenylpentanoyl CoA <=> H2O + Phenyl pent 2 enoyl CoA  (cytosol)
   Genes: PP_4817 or PP_4552

212. R hydroxy phenyl acyl CoA thioesterase  Phenyl C50
   3 Hydroxyphenylpentanoyl CoA + H2O => 3 Hydroxy 5 phenylpentanoic acic + CoA + H+  (cytosol)
   Genes: tesB [PP_4762]

213. R 3 Hydroxyacid Acyl CoA Synthetase  Phenyl C50
   3 Hydroxy 5 phenylpentanoic acic + ATP + CoA => 3 Hydroxyphenylpentanoyl CoA + AMP + Diphosphate  (cytosol)
   Genes: fadD-I [PP_4549] or fadD-II [PP_4550]

214. R  Hydroxyacyl CoANADP oxidoreductase
   3 Oxophenylheptanoyl CoA + H+ + NADPH <=> 3 Hydroxyphenylheptanoyl CoA + NADP+  (cytosol)
   Genes: fabG [PP_1914]

215. R hydroxy phenyl acyl CoA thioesterase  Phenyl C70
   3 Hydroxyphenylheptanoyl CoA + H2O => 3 Hydroxy 7 phenylheptanoic acid + CoA + H+  (cytosol)
   Genes: tesB [PP_4762]

216. R 3 Hydroxyacid Acyl CoA Synthetase  Phenyl C70
   3 Hydroxy 7 phenylheptanoic acid + ATP + CoA => 3 Hydroxyphenylheptanoyl CoA + AMP + Diphosphate  (cytosol)
   Genes: fadD-I [PP_4549] or fadD-II [PP_4550]

217. R  Hydroxyacyl CoANADP oxidoreductase
   3 Oxophenylnonanoyl CoA + H+ + NADPH <=> 3 Hydroxyphenylnonanoyl CoA + NADP+  (cytosol)
   Genes: fabG [PP_1914]

218. R hydroxy phenyl acyl CoA thioesterase  Phenyl C90
   3 Hydroxyphenylnonanoyl CoA + H2O => 3 Hydroxy 9 phenylnonanoic acid + CoA + H+  (cytosol)
   Genes: tesB [PP_4762]

219. R 3 Hydroxyacid Acyl CoA Synthetase  Phenyl C80
   3 Hydroxy 8 phenyloctanoic acid + ATP + CoA => 3 Hydroxyphenyloctanoyl CoA + AMP + Diphosphate  (cytosol)
   Genes: fadD-I [PP_4549] or fadD-II [PP_4550]

220. 3 hydroxyacyl Coa dehydratase   3R  3 hydroxyphenyloctanoyl CoA
   3 Hydroxyphenyloctanoyl CoA <=> H2O + Phenyl octa 2 enoyl CoA  (cytosol)
   Genes: PP_4817 or PP_4552

221. Acyl CoA dehydrogenase  Phenyloctanoyl CoA
   FAD + Phenyl Octanoyl CoA Phe C80CoA <=> FADH2 + Phenyl octa 2 enoyl CoA  (cytosol)
   Genes: fadE [PP_1893] or PP_0368

222. 3 hydroxyacyl CoA dehydratase  3 hydroxyphenyloctanoyl CoA
   H2O + Phenyl octa 2 enoyl CoA <=> 3 Hydroxyphenyloctanoyl CoA  (cytosol)
   Genes: PP_2217 or fadB [PP_2136]

223. 3 hydroxyacyl CoA dehydrogenase  3 oxophenyoctanoyl CoA
   3 Hydroxyphenyloctanoyl CoA + NAD+ => 3 Oxophenyloctanoyl CoA + H+ + NADH  (cytosol)
   Genes: fadB [PP_2136]

224. Acetyl CoA C acyltransferase  3 oxophenyloctanoyl CoA
   3 Oxophenyloctanoyl CoA + CoA => Acetyl-CoA + Phenyl Hexanoyl CoA Phe C160CoA  (cytosol)
   Genes: pcaF-II [PP_2137]

225. Acyl CoA dehydrogenase  Phenylhexanoyl CoA
   FAD + Phenyl Hexanoyl CoA Phe C160CoA <=> FADH2 + Phenyl hexa 2 enoyl CoA  (cytosol)
   Genes: fadE [PP_1893] or PP_0368

226. 3 hydroxyacyl CoA dehydratase  3 hydroxyphenylhexanoyl CoA
   H2O + Phenyl hexa 2 enoyl CoA <=> 3 Hydroxyphenylhexanoyl CoA  (cytosol)
   Genes: PP_2217 or fadB [PP_2136]

227. 3 hydroxyacyl CoA dehydrogenase  3 oxophenyhexanoyl CoA
   3 Hydroxyphenylhexanoyl CoA + NAD+ => 3 Oxophenylhexanoyl CoA + H+ + NADH  (cytosol)
   Genes: fadB [PP_2136]

228. Acetyl CoA C acyltransferase  3 oxophenylhexanoyl CoA
   3 Oxophenylhexanoyl CoA + CoA => Acetyl-CoA + 4 Phenyl butyryl CoA Phe C4CoA  (cytosol)
   Genes: pcaF-II [PP_2137]

229. Acyl CoA dehydrogenase  Phenylbutyryl CoA
   FAD + 4 Phenyl butyryl CoA Phe C4CoA <=> FADH2 + 4 Phenyl but 2 enoyl CoA  (cytosol)
   Genes: fadE [PP_1893] or PP_0368

230. 3 hydroxyacyl CoA dehydratase  3 hydroxyphenylbutyryl CoA
   H2O + 4 Phenyl but 2 enoyl CoA <=> 3 Hydroxyphenylbutanoyl CoA  (cytosol)
   Genes: PP_2217 or fadB [PP_2136]

231. 3 hydroxyacyl CoA dehydrogenase  3 oxophenybutyryl CoA
   3 Hydroxyphenylbutanoyl CoA + NAD+ => 3 Oxophenylbutanoyl CoA + H+ + NADH  (cytosol)
   Genes: fadB [PP_2136]

232. Acetyl CoA C acyltransferase  3 oxophenylbutyryl CoA
   3 Oxophenylbutanoyl CoA + CoA => Acetyl-CoA + Phenylacetyl-CoA  (cytosol)
   Genes: pcaF-II [PP_2137]

233. Ring 1,2-phenylacetyl-CoA epoxidase (NADPH)
   H+ + NADPH + O2 + Phenylacetyl-CoA => H2O + NADP+ + Ring 1,2-epoxyphenylacetyl-CoA  (cytosol)
   Genes: paaE [PP_3274] and paaD [PP_3275] and paaC [PP_3276] and paaB [PP_3277] and paaA [PP_3278]

234. Ring 1,2-epoxyphenylacetyl-CoA isomerase (oxepin-CoA forming)
   Ring 1,2-epoxyphenylacetyl-CoA <=> 2-oxepin-2(3H)-ylideneacetyl-CoA  (cytosol)
   Genes: paaG [PP_3283]

235. Oxepin-CoA hydrolase/ 3-oxo-5,6-dehydrosuberyl-CoA semialdehyde dehydrogenase (NADP+)
   2-oxepin-2(3H)-ylideneacetyl-CoA + 2 H2O + NADP+ => 3-oxo-5,6-dehydrosuberyl-CoA + 2 H+ + NADPH  (cytosol)
   Genes: paaZ [PP_3270]

236. 3-oxo-5,6-dehydrosuberyl-CoA thiolase, EC 2.3.1.223
   3-oxo-5,6-dehydrosuberyl-CoA + CoA => 2,3-dehydroadipyl-CoA + Acetyl-CoA  (cytosol)
   Genes: paaG [PP_3283] and paaJ [PP_3280]

237. 2,3-dehydroadipyl-CoA hydratase, EC 4.2.1.17
   2,3-dehydroadipyl-CoA + H2O <=> (3S)-3-Hydroxyadipyl-CoA  (cytosol)
   Genes: paaF [PP_3284]

238. Ring 1 2 epoxyphenylacetyl CoA thioesterase
   H2O + Ring 1,2-epoxyphenylacetyl-CoA => CoA + Ring 1 2 epoxyphenylacetate  (cytosol)
   Genes: paaY [PP_3285]

239. R  Hydroxyacyl CoANADP oxidoreductase
   3 Oxophenylbutanoyl CoA + H+ + NADPH <=> 3 Hydroxyphenylbutanoyl CoA + NADP+  (cytosol)
   Genes: fabG [PP_1914]

240. 3 hydroxyacyl Coa dehydratase   3R  3 hydroxyphenylbutanoyl CoA
   3 Hydroxyphenylbutanoyl CoA <=> H2O + 4 Phenyl but 2 enoyl CoA  (cytosol)
   Genes: PP_4817

241. R hydroxy phenyl acyl CoA thioesterase  Phenyl C40
   3 Hydroxyphenylbutanoyl CoA + H2O => 3 Hydroxyphenylbutanoic acid + CoA + H+  (cytosol)
   Genes: tesB [PP_4762]

242. R 3 Hydroxyacid Acyl CoA Synthetase  Phenyl C40
   3 Hydroxyphenylbutanoic acid + ATP + CoA => 3 Hydroxyphenylbutanoyl CoA + AMP + Diphosphate  (cytosol)
   Genes: fadD-I [PP_4549] or fadD-II [PP_4550]

243. R  Hydroxyacyl CoANADP oxidoreductase
   3 Oxophenylhexanoyl CoA + H+ + NADPH <=> 3 Hydroxyphenylhexanoyl CoA + NADP+  (cytosol)
   Genes: fabG [PP_1914]

244. 3 hydroxyacyl Coa dehydratase   3R  3 hydroxyphenylhexanoyl CoA
   3 Hydroxyphenylhexanoyl CoA <=> H2O + Phenyl hexa 2 enoyl CoA  (cytosol)
   Genes: PP_4817 or PP_4552

245. R hydroxy phenyl acyl CoA thioesterase  Phenyl C60
   3 Hydroxyphenylhexanoyl CoA + H2O => 3 Hydroxy 6 phenylhexanoic acid + CoA + H+  (cytosol)
   Genes: tesB [PP_4762]

246. R 3 Hydroxyacid Acyl CoA Synthetase  Phenyl C60
   3 Hydroxy 6 phenylhexanoic acid + ATP + CoA => 3 Hydroxyphenylhexanoyl CoA + AMP + Diphosphate  (cytosol)
   Genes: fadD-I [PP_4549] or fadD-II [PP_4550]

247. R  Hydroxyacyl CoANADP oxidoreductase
   3 Oxophenyloctanoyl CoA + H+ + NADPH <=> 3 Hydroxyphenyloctanoyl CoA + NADP+  (cytosol)
   Genes: fabG [PP_1914]

248. R hydroxy phenyl acyl CoA thioesterase  Phenyl C80
   3 Hydroxyphenyloctanoyl CoA + H2O => 3 Hydroxy 8 phenyloctanoic acid + CoA + H+  (cytosol)
   Genes: tesB [PP_4762]

249. R 3 Hydroxyacid Acyl CoA Synthetase  Phenyl C100
   3 Hydroxy 10 phenyldecanoic acid + ATP + CoA => 3 Hydroxyphenyldecanoyl CoA + AMP + Diphosphate  (cytosol)
   Genes: fadD-I [PP_4549] or fadD-II [PP_4550]

250. 3 hydroxyacyl Coa dehydratase   3R  3 hydroxyphenyldecanoyl CoA
   3 Hydroxyphenyldecanoyl CoA <=> H2O + Phenyl deca 2 enoyl CoA  (cytosol)
   Genes: PP_4817

251. Acyl CoA dehydrogenase  Phenyldecanoyl CoA
   FAD + Phenyl Decanoyl CoA Phe C100CoA <=> FADH2 + Phenyl deca 2 enoyl CoA  (cytosol)
   Genes: fadE [PP_1893] or PP_0368

252. 3 hydroxyacyl CoA dehydratase  3 hydroxyphenyldecanoyl CoA
   H2O + Phenyl deca 2 enoyl CoA <=> 3 Hydroxyphenyldecanoyl CoA  (cytosol)
   Genes: fadB [PP_2136] or PP_2217

253. 3 hydroxyacyl CoA dehydrogenase  3 oxophenydecanoyl CoA
   3 Hydroxyphenyldecanoyl CoA + NAD+ => 3 Oxophenyldecanoyl CoA + H+ + NADH  (cytosol)
   Genes: fadB [PP_2136]

254. Acetyl CoA C acyltransferase  3 oxophenyldecanoyl CoA
   3 Oxophenyldecanoyl CoA + CoA => Acetyl-CoA + Phenyl Octanoyl CoA Phe C80CoA  (cytosol)
   Genes: pcaF-II [PP_2137]

255. R  Hydroxyacyl CoANADP oxidoreductase
   3 Oxophenyldecanoyl CoA + H+ + NADPH <=> 3 Hydroxyphenyldecanoyl CoA + NADP+  (cytosol)
   Genes: fabG [PP_1914]

256. R hydroxy phenyl acyl CoA thioesterase  Phenyl C100
   3 Hydroxyphenyldecanoyl CoA + H2O => 3 Hydroxy 10 phenyldecanoic acid + CoA + H+  (cytosol)
   Genes: tesB [PP_4762]

257. R 3 Hydroxyacid Acyl CoA Synthetase  C90
   3 hydroxynonanoic acid + ATP + CoA => 3 Hydroxynonanoyl CoA + AMP + Diphosphate  (cytosol)
   Genes: (fadD-I [PP_4549] or fadD-II [PP_4550]) or PP_0763

258. 3 hydroxyacyl Coa dehydratase   3R  3 hydroxynonanoyl CoA
   3 Hydroxynonanoyl CoA <=> H2O + Nona 2 enoyl CoA  (cytosol)
   Genes: PP_4817 or PP_4552

259. Acyl CoA dehydrogenase  nonanoyl CoA
   FAD + Nonanoyl CoA <=> FADH2 + Nona 2 enoyl CoA  (cytosol)
   Genes: fadE [PP_1893]

260. 3 hydroxyacyl CoA dehydratase  3 hydroxynonanoyl CoA
   H2O + Nona 2 enoyl CoA <=> 3 Hydroxynonanoyl CoA  (cytosol)
   Genes: PP_2217 or fadB [PP_2136]

261. 3 hydroxyacyl CoA dehydrogenase  3 oxononaryl CoA
   3 Hydroxynonanoyl CoA + NAD+ => 3 Oxononanoyl CoA + H+ + NADH  (cytosol)
   Genes: fadB [PP_2136] or fadBA [PP_2214]

262. Acetyl CoA C acyltransferase  3 oxononaryl CoA
   3 Oxononanoyl CoA + CoA => Acetyl-CoA + Heptanoyl-COA  (cytosol)
   Genes: pcaF-II [PP_2137] or PP_2215

263. Fatty acid CoA thioesterase  heptanoate
   H2O + Heptanoyl-COA => CoA + H+ + Heptanoate  (cytosol)
   Genes: tesB [PP_4762]

264. Acyl-CoA synthetase (7:0)
   ATP + CoA + Heptanoate => AMP + Heptanoyl-COA + Diphosphate  (cytosol)
   Genes: fadD-I [PP_4549] or fadD-II [PP_4550]

265. Acyl CoA dehydrogenase  heptanoyl CoA
   FAD + Heptanoyl-COA <=> FADH2 + Hep 2 enoyl CoA  (cytosol)
   Genes: fadE [PP_1893]

266. 3 hydroxyacyl Coa dehydratase   3R  3 hydroxyheptanoyl CoA
   3 Hydroxyheptanoyl CoA <=> H2O + Hep 2 enoyl CoA  (cytosol)
   Genes: PP_4817 or PP_4552

267. 3 hydroxyacyl CoA dehydratase  3 hydroxyheptanoyl CoA
   H2O + Hep 2 enoyl CoA <=> 3 Hydroxyheptanoyl CoA  (cytosol)
   Genes: fadB [PP_2136] or PP_2217

268. 3 hydroxyacyl CoA dehydrogenase   3 oxoheptaryl CoA
   3 Hydroxyheptanoyl CoA + NAD+ => 3 oxoheptanoyl CoA + H+ + NADH  (cytosol)
   Genes: fadB [PP_2136] or fadBA [PP_2214]

269. Acetyl CoA C acyltransferase  3 oxoheptaryl CoA
   3 oxoheptanoyl CoA + CoA => Acetyl-CoA + Pentanoyl-CoA  (cytosol)
   Genes: pcaF-II [PP_2137] or PP_2215

270. Fatty acid CoA thioesterase  pentanoate
   H2O + Pentanoyl-CoA => CoA + H+ + Pentanoate  (cytosol)
   Genes: tesB [PP_4762]

271. Fatty acid  CoA ligase  pentanoate
   ATP + CoA + Pentanoate => AMP + Diphosphate + Pentanoyl-CoA  (cytosol)
   Genes: fadD-I [PP_4549] or fadD-II [PP_4550]

272. Acyl-CoA dehydrogenase (pentanoyl-CoA)
   FAD + Pentanoyl-CoA <=> FADH2 + Pent-2-enoyl-CoA  (cytosol)
   Genes: fadE [PP_1893] or acd [PP_2216]

273. 3 hydroxyacyl Coa dehydratase   3R  3 hydroxypentanoyl CoA
   3 Hydroxpypentoyl CoA <=> H2O + Pent-2-enoyl-CoA  (cytosol)
   Genes: PP_4817 or PP_4552

274. 3-hydroxyacyl-CoA dehydratase (3-hydroxypentanoyl-CoA)
   3-Hydroxypentoyl-CoA <=> H2O + Pent-2-enoyl-CoA  (cytosol)
   Genes: fadB [PP_2136] or PP_2217

275. 3R  3 Hydroxyacyl CoANADP oxidoreductase
   3 oxoheptanoyl CoA + H+ + NADPH <=> 3 Hydroxyheptanoyl CoA + NADP+  (cytosol)
   Genes: fabG [PP_1914]

276. R hydroxy acyl CoA thioesterase  C70
   3 Hydroxyheptanoyl CoA + H2O => 3 hydroxyheptanoic acid + CoA + H+  (cytosol)
   Genes: tesB [PP_4762]

277. R 3 Hydroxyacid Acyl CoA Synthetase  C70
   3 hydroxyheptanoic acid + ATP + CoA => 3 Hydroxyheptanoyl CoA + AMP + Diphosphate  (cytosol)
   Genes: (fadD-I [PP_4549] or fadD-II [PP_4550]) or PP_0763

278. 3R  3 Hydroxyacyl CoANADP oxidoreductase
   3 Oxononanoyl CoA + H+ + NADPH <=> 3 Hydroxynonanoyl CoA + NADP+  (cytosol)
   Genes: fabG [PP_1914]

279. R hydroxy acyl CoA thioesterase  C90
   3 Hydroxynonanoyl CoA + H2O => 3 hydroxynonanoic acid + CoA + H+  (cytosol)
   Genes: tesB [PP_4762]

280. R 3 Hydroxyacid Acyl CoA Synthetase  C50
   3 Hydroxypentanoic acid + ATP + CoA => 3 Hydroxpypentoyl CoA + AMP + Diphosphate  (cytosol)
   Genes: (fadD-I [PP_4549] or fadD-II [PP_4550]) or PP_0763

281. R hydroxy acyl CoA thioesterase  C50
   3 Hydroxpypentoyl CoA + H2O => 3 Hydroxypentanoic acid + CoA + H+  (cytosol)
   Genes: tesB [PP_4762]

282. R 3 Hydroxyacid Acyl CoA Synthetase  C40
   ATP + (R)-3-Hydroxybutanoate + CoA => (R)-3-Hydroxybutyryl-CoA + AMP + Diphosphate  (cytosol)
   Genes: (fadD-I [PP_4549] or fadD-II [PP_4550]) or PP_0763

283. R hydroxy acyl CoA thioesterase  C40
   (R)-3-Hydroxybutyryl-CoA + H2O => (R)-3-Hydroxybutanoate + CoA + H+  (cytosol)
   Genes: tesB [PP_4762]

284. 3 hydroxyacyl CoA dehydratase  3 hydroxybutanoyl CoA
   (S)-3-Hydroxybutanoyl-CoA <=> (R)-3-Hydroxybutyryl-CoA  (cytosol)
   Genes: fadB [PP_2136]

285. (3R)-3-Hydroxybutanoyl-CoA hydro-lyase, EC 4.2.1.55
   (R)-3-Hydroxybutyryl-CoA <=> Crotonoyl-CoA + H2O  (cytosol)
   Genes: PP_4817

286. R 3 Hydroxyacid Acyl CoA Synthetase  C60
   3 hydroxyhexanoic acid + ATP + CoA => (R)-Hydroxyhexanoyl-CoA + AMP + Diphosphate  (cytosol)
   Genes: (fadD-I [PP_4549] or fadD-II [PP_4550]) or PP_0763

287. 3 hydroxyacyl Coa dehydratase   3R  3 hydroxyhexanoyl CoA
   (R)-Hydroxyhexanoyl-CoA <=> H2O + Trans-Hex-2-enoyl-CoA  (cytosol)
   Genes: PP_4552 or PP_4817

288. Acyl-CoA dehydrogenase (hexanoyl-CoA), EC 1.3.99.3
   FAD + Hexanoyl-CoA (n-C6:0CoA) <=> FADH2 + Trans-Hex-2-enoyl-CoA  (cytosol)
   Genes: acd [PP_2216] or fadE [PP_1893] or PP_2048 or PP_2039

289. R hydroxy acyl CoA thioesterase  C60
   (R)-Hydroxyhexanoyl-CoA + H2O => 3 hydroxyhexanoic acid + CoA + H+  (cytosol)
   Genes: tesB [PP_4762]

290. 3R  3 Hydroxyacyl CoANADP oxidoreductase, EC 1.1.1.36
   3-Oxohexanoyl-CoA + H+ + NADPH <=> (R)-Hydroxyhexanoyl-CoA + NADP+  (cytosol)
   Genes: fabG [PP_1914]

291. R 3 Hydroxyacid Acyl CoA Synthetase  C142
   3 hydroxy 5Z 8Z tetradecedienic acid + ATP + CoA => 3 hydroxy 5Z 8Z tetradecedienyl CoA + AMP + Diphosphate  (cytosol)
   Genes: (fadD-I [PP_4549] or fadD-II [PP_4550]) or PP_0763

292. 3 hydroxyacyl Coa dehydratase   3R  3 hydroxy 5Z 8Z  tetradecedienyl CoA
   3 hydroxy 5Z 8Z tetradecedienyl CoA <=> H2O + Trans cis cis tetradec 2 5 8 trienoyl CoA  (cytosol)
   Genes: PP_4817

293. Acyl CoA dehydrogenase  cis cis tetradec 5 8 dienoyl CoA
   FAD + Cis cis tetradec 5 8 dienoyl CoA <=> FADH2 + Trans cis cis tetradec 2 5 8 trienoyl CoA  (cytosol)
   Genes: fadE [PP_1893]

294. 3 hydroxyacyl CoA dehydratase  3 hydroxy  5Z 8Z  tetradec dienyl CoA
   S 3 hydroxy 5Z 8Z tetradecedienyl CoA <=> H2O + Trans cis cis tetradec 2 5 8 trienoyl CoA  (cytosol)
   Genes: fadB [PP_2136] or PP_2217

295. R hydroxy acyl CoA thioesterase  C142
   3 hydroxy 5Z 8Z tetradecedienyl CoA + H2O => 3 hydroxy 5Z 8Z tetradecedienic acid + CoA + H+  (cytosol)
   Genes: tesB [PP_4762]

296. R  Hydroxyacyl CoANADP oxidoreductase
   3 oxo 5Z 8Z tetradec dienyl CoA + H+ + NADPH <=> 3 hydroxy 5Z 8Z tetradecedienyl CoA + NADP+  (cytosol)
   Genes: fabG [PP_1914]

297. R 3 Hydroxyacid Acyl CoA Synthetase  C141
   3 hydroxy 5Z tetradecenic acid + ATP + CoA => 3 hydroxy 5Z tetradecenyl CoA + AMP + Diphosphate  (cytosol)
   Genes: (fadD-I [PP_4549] or fadD-II [PP_4550]) or PP_0763